Causal activity model. Organism: Homo sapiens.

1. ubiquitin protein ligase activity, enabled by UBR5 [direct assay: PMID 37478846]
   input: PGR [PMID 37478846]
   occurs in: chromatin [PMID 37478846]
   part of: nuclear protein quality control by the ubiquitin-proteasome system [PMID 37478846]
   directly negatively regulates (-) step 2 (PGR nuclear receptor activity) [direct assay: PMID 37478846]

2. nuclear receptor activity, enabled by PGR [direct assay: PMID 10757795, PMID 9620806]
   occurs in: chromatin [PMID 37478846]
   part of: progesterone receptor signaling pathway [PMID 10757795, PMID 9620806]
   small-molecule activator (+): progesterone
   directly positively regulates (+) step 3 (NCOA1 transcription coactivator activity) [direct assay: PMID 10757795, PMID 9620806]

3. transcription coactivator activity, enabled by NCOA1 [direct assay: PMID 15919756]
   occurs in: chromatin [PMID 15831516]
   part of: progesterone receptor signaling pathway [PMID 10757795]
   removes input for (-) step 1 (UBR5 ubiquitin protein ligase activity)

Gene products: NCOA1, PGR, UBR5

Model: UBR5 ubiquitinates ligand-bound PGR when PGR is not associated with Nuclear receptor coactivators (NCOAs) (Human).